METHYLERYTHRITOL_PHOSPHATE_PATHWAY
Arabidopsis thaliana, PlantGSEA

methylerythritol phosphate pathway

Collection: other

Genes (16):
NUDT3, DXR, RBCS1B, HDS, ISPF, DXPS3, IPP1, RBCS2B, RBCS1A, DXPS1, ISPD, HDR, RBCS3B, CLA1, IPP2, rbcL
